Pathway: acetyl-CoA biosynthesis
Organism: Streptococcus suis (strain 05ZYH33)

Class: Metabolic intermediate biosynthesis

Sub-pathway: acetyl-CoA from acetate
Step 1 of 2: Acetate kinase, gene ackA (SSU05_0135), UniProt A4VSL6, EC 2.7.2.1
  acetate + ATP = acetyl phosphate + ADP [RHEA:11352]
  Cofactors: Mg(2+), Mn(2+)
  Location: Cytoplasm
  Evidence for the pathway: by sequence model
